Dnaaf2 (MGI:MGI:1923566)
GO-CAM causal activity model. Organism: Mus musculus.

Annotated activities:
- Dnaaf2 acts causally upstream of or within inner dynein arm assembly (occurs in multiciliated epithelial cell; occurs in trachea epithelium) [mutant phenotype: PMID 23525783]
- Dnaaf2 acts causally upstream of or within establishment of left/right asymmetry [mutant phenotype: PMID 23525783]
- Dnaaf2 acts causally upstream of or within in utero embryonic development [mutant phenotype: PMID 31107948]
- Dnaaf2 acts causally upstream of or within epithelial cilium movement involved in extracellular fluid movement (occurs in ependymal cell; occurs in lateral ventricle) [mutant phenotype: PMID 23525783]
- Dnaaf2 acts causally upstream of or within outer dynein arm assembly (occurs in trachea epithelium) [mutant phenotype: PMID 23525783]
- Dnaaf2 acts causally upstream of or within obsolete response to organic substance [direct assay: PMID 18400104]
- Dnaaf2 acts causally upstream of or within response to retinoic acid (occurs in embryo; occurs in stem cell) [direct assay: PMID 18400104]
- Dnaaf2 acts causally upstream of or within epithelial cilium movement involved in extracellular fluid movement (occurs in trachea epithelium; occurs in multiciliated epithelial cell) [mutant phenotype: PMID 23525783]
- Dnaaf2 acts causally upstream of or within inner dynein arm assembly (occurs in ependymal cell; occurs in lateral ventricle) [mutant phenotype: PMID 23525783]
- Dnaaf2 acts causally upstream of or within outer dynein arm assembly (occurs in ependymal cell; occurs in lateral ventricle) [mutant phenotype: PMID 23525783]
Other statements:
- Dnaaf2 (located in ciliary basal body) [sequence orthology: PMID 23139803]
- Dnaaf2 (located in cytoplasm (part of ependymal cell; part of lateral ventricle)) [direct assay: PMID 23525783]
- Dnaaf2 (located in cytoplasm (part of trachea epithelium; part of multiciliated epithelial cell)) [direct assay: PMID 23525783]